Spermidine biosynthesis in Salmonella enteritidis PT4 (strain P125109)

Class: Amine and polyamine biosynthesis

Sub-pathway: spermidine from putrescine
Step 1 of 1: Polyamine aminopropyltransferase, gene speE (SEN0171), UniProt B5R2R5, EC 2.5.1.16
  S-adenosyl 3-(methylsulfanyl)propylamine + putrescine = S-methyl-5'-thioadenosine + spermidine + H(+) [RHEA:12721]
  Location: Cytoplasm
  Evidence for the pathway: by sequence model
